Possible Homo sapiens genes, matched automatically to the figure's text: SIRT1, UCP2, CRTC2, FOXO1, PPARA, SIRT3, SOD2, HMGCS2, IDH2, NDUFA9, NCOR1, NRF1
Possible Mus musculus genes, matched automatically to the figure's text: Sirt1, Ucp2, Crtc2, Foxo1, Ppara, Sirt3, Sod2, Hmgcs2, Idh2, Ndufa9, ac, Ncor1, Nrf1

Caption: Red arrows indicate activating effects whereas blue bars denote inhibiting functions. Colored symbols show metabolic processes, genes or proteins, which are affected by the nuclear function(s) of SIRT1 or SIRT6. The involvement of certain specific sirtuins in the control of particular metabolic pathway is indicated with white oval.
Paper: Sirtuins as regulators of metabolism and healthspan. Riekelt H. Houtkooper, et al. Nat Rev Mol Cell Biol. ;13(4):225-238. PMC4872805, F2
Pathway figure: Sirtuins as regulators of metabolism and healthspan
